Oxidative Phosphorylation in Homo sapiens
Subsystem of Chang2010_Reduced_Kidney_FBA (BioModels MODEL1011080004), a genome-scale metabolic model of Homo sapiens. It holds 4 reactions and 80 genes.

1. NADHdehydrogenase,mitochondrial (NADH2_u10m)
   5 H+ [mitochondrion] + NADH [mitochondrion] + Ubiquinone-10 [mitochondrion] → 4 H+ [cytoplasm] + NAD+ [mitochondrion] + Ubiquinol-10 [mitochondrion]
   Genes: (NDUFB9) and (NDUFS2) and (NDUFS1) and (NDUFA6) and (NDUFA12) and (NDUFB3) and (NDUFB4) and (NDUFS6) and (NDUFC2) and (NDUFA3) and (NDUFA1) and (NDUFS7) and (NDUFS8) and (NDUFB6) and (NDUFC1) and (NDUFA10) and (NDUFS5) and (NDUFB10) and (MT-ND3) and (TUSC3) and (NDUFS3) and (MT-ND6) and (MT-ND4L) and (NDUFB1) and (NDUFA7) and (NDUFV1) and (NDUFA5) and (MT-ND4) and (COXFA4) and (NDUFA13) and (NDUFB8) and (NDUFA9) and (NDUFA11) and (NDUFB5) and (NDUFS4) and (NDUFB7) and (MT-ND2) and (NDUFA2) and (NDUFA8) and (NDUFB2) and (NDUFAB1) and (MT-ND1) and (NDUFV3) and (NDUFV2) and (MT-ND5) or (NDUFB9) and (NDUFS2) and (NDUFS1) and (NDUFA6) and (NDUFA12) and (NDUFB3) and (NDUFB4) and (NDUFS6) and (NDUFA3) and (NDUFC2) and (NDUFA1) and (NDUFS7) and (NDUFS8) and (TUSC3) and (NDUFC1) and (NDUFV3) and (NDUFA10) and (NDUFS5) and (MT-ND3) and (NDUFB10) and (NDUFS3) and (MT-ND6) and (MT-ND4L) and (NDUFB6) and (NDUFB1) and (NDUFA7) and (NDUFV1) and (NDUFA5) and (MT-ND4) and (COXFA4) and (NDUFA13) and (NDUFB8) and (NDUFA9) and (NDUFA11) and (NDUFB5) and (NDUFS4) and (NDUFB7) and (MT-ND2) and (NDUFA2) and (NDUFA8) and (NDUFB2) and (MT-ND1) and (NDUFAB1) and (MT-ND5) and (NDUFV2) or (NDUFB9) and (NDUFS2) and (NDUFS1) and (NDUFA6) and (NDUFA12) and (NDUFB3) and (NDUFB4) and (NDUFS6) and (NDUFC2) and (NDUFA3) and (NDUFS7) and (NDUFA1) and (NDUFS8) and (TUSC3) and (NDUFB6) and (NDUFC1) and (NDUFA10) and (NDUFS5) and (NDUFB10) and (MT-ND3) and (NDUFS3) and (MT-ND6) and (MT-ND4L) and (NDUFB1) and (NDUFA7) and (NDUFA5) and (NDUFV1) and (MT-ND4) and (COXFA4) and (NDUFA13) and (NDUFB8) and (NDUFA9) and (NDUFB5) and (NDUFA11) and (NDUFS4) and (MT-ND2) and (NDUFB7) and (NDUFA2) and (NDUFA8) and (NDUFB2) and (NDUFV3) and (NDUFAB1) and (MT-ND1) and (MT-ND5) and (NDUFV2) or (NDUFB9) and (NDUFS2) and (NDUFS1) and (NDUFA6) and (NDUFA12) and (NDUFB3) and (NDUFB4) and (NDUFS6) and (NDUFC2) and (NDUFA3) and (NDUFS7) and (NDUFA1) and (NDUFS8) and (NDUFC1) and (NDUFA10) and (NDUFS5) and (MT-ND3) and (NDUFB10) and (NDUFS3) and (TUSC3) and (MT-ND6) and (NDUFB6) and (MT-ND4L) and (NDUFB1) and (NDUFA7) and (NDUFA5) and (NDUFV1) and (MT-ND4) and (COXFA4) and (NDUFA13) and (NDUFB8) and (NDUFA9) and (NDUFB5) and (NDUFA11) and (NDUFS4) and (NDUFB7) and (MT-ND2) and (NDUFA2) and (NDUFA8) and (NDUFB2) and (NDUFAB1) and (MT-ND1) and (NDUFV3) and (NDUFV2) and (MT-ND5) or (NDUFB9) and (NDUFS2) and (NDUFS1) and (NDUFA12) and (NDUFA6) and (NDUFB3) and (NDUFB4) and (NDUFS6) and (NDUFA3) and (NDUFC2) and (NDUFS7) and (NDUFA1) and (NDUFS8) and (NDUFC1) and (NDUFV3) and (NDUFA10) and (NDUFS5) and (NDUFB10) and (MT-ND3) and (NDUFS3) and (TUSC3) and (MT-ND6) and (MT-ND4L) and (NDUFB6) and (NDUFB1) and (NDUFA7) and (NDUFV1) and (NDUFA5) and (MT-ND4) and (COXFA4) and (NDUFA13) and (NDUFB8) and (NDUFA9) and (NDUFA11) and (NDUFB5) and (NDUFS4) and (NDUFB7) and (MT-ND2) and (NDUFA2) and (NDUFA8) and (NDUFB2) and (NDUFAB1) and (MT-ND1) and (MT-ND5) and (NDUFV2) or (NDUFB9) and (NDUFS2) and (NDUFS1) and (NDUFA12) and (NDUFA6) and (NDUFB3) and (NDUFB4) and (NDUFS6) and (NDUFA3) and (NDUFC2) and (NDUFS7) and (NDUFA1) and (NDUFS8) and (NDUFB6) and (NDUFC1) and (NDUFV3) and (NDUFA10) and (NDUFS5) and (MT-ND3) and (NDUFB10) and (NDUFS3) and (TUSC3) and (MT-ND6) and (MT-ND4L) and (NDUFB1) and (NDUFA7) and (NDUFA5) and (NDUFV1) and (MT-ND4) and (COXFA4) and (NDUFA13) and (NDUFB8) and (NDUFA9) and (NDUFA11) and (NDUFB5) and (NDUFS4) and (NDUFB7) and (MT-ND2) and (NDUFA2) and (NDUFA8) and (NDUFB2) and (MT-ND1) and (NDUFAB1) and (NDUFV2) and (MT-ND5) or (NDUFB9) and (NDUFS2) and (NDUFS1) and (NDUFA12) and (NDUFA6) and (NDUFB3) and (NDUFB4) and (NDUFS6) and (NDUFC2) and (NDUFA3) and (NDUFA1) and (NDUFS7) and (NDUFS8) and (TUSC3) and (NDUFC1) and (NDUFA10) and (NDUFS5) and (MT-ND3) and (NDUFB10) and (NDUFS3) and (MT-ND6) and (NDUFB6) and (MT-ND4L) and (NDUFB1) and (NDUFA7) and (NDUFV1) and (NDUFA5) and (MT-ND4) and (COXFA4) and (NDUFA13) and (NDUFB8) and (NDUFA9) and (NDUFB5) and (NDUFA11) and (NDUFS4) and (NDUFB7) and (MT-ND2) and (NDUFA2) and (NDUFA8) and (NDUFB2) and (MT-ND1) and (NDUFAB1) and (NDUFV3) and (MT-ND5) and (NDUFV2) or (NDUFB9) and (NDUFS2) and (NDUFS1) and (NDUFA6) and (NDUFA12) and (NDUFB3) and (NDUFB4) and (NDUFS6) and (NDUFC2) and (NDUFA3) and (NDUFS7) and (NDUFA1) and (NDUFS8) and (TUSC3) and (NDUFB6) and (NDUFC1) and (NDUFV3) and (NDUFA10) and (NDUFS5) and (MT-ND3) and (NDUFB10) and (NDUFS3) and (MT-ND6) and (MT-ND4L) and (NDUFB1) and (NDUFA7) and (NDUFA5) and (NDUFV1) and (MT-ND4) and (COXFA4) and (NDUFA13) and (NDUFB8) and (NDUFA9) and (NDUFB5) and (NDUFA11) and (NDUFS4) and (NDUFB7) and (MT-ND2) and (NDUFA2) and (NDUFA8) and (NDUFB2) and (NDUFAB1) and (MT-ND1) and (MT-ND5) and (NDUFV2)

2. ATPsynthase(fourprotonsforoneATP) (ATPS4m), EC 3.6.3.14
   ADP [mitochondrion] + 4 H+ [cytoplasm] + Phosphate [mitochondrion] → ATP [mitochondrion] + H2O [mitochondrion] + 3 H+ [mitochondrion]
   Genes: ATP5F1A and ATP5F1C and ATP5F1D and ATP5F1B and ATP5F1E or ATP5F1D and ATP5F1B and ATP5F1A and ATP5F1C and ATP5F1E or ATP5F1D and ATP5F1A and ATP5F1B and ATP5F1C and ATP5F1E or ATP5F1D and ATP5F1C and ATP5F1B and ATP5F1A and ATP5F1E or ATP5F1D and ATP5F1C and ATP5F1A and ATP5F1E and ATP5F1B or ATP5F1D and ATP5F1E and ATP5F1B and ATP5F1A and ATP5F1C or ATP5F1D and ATP5F1C and ATP5F1A and ATP5F1B and ATP5F1E or ATP5F1D and ATP5F1C and ATP5F1E and ATP5F1B and ATP5F1A or ATP5F1D and ATP5F1B and ATP5F1A and ATP5F1C and ATP5F1E or ATP5F1A and ATP5F1D and ATP5F1E and ATP5F1B and ATP5F1C or ATP5F1D and ATP5F1A and ATP5F1B and ATP5F1C and ATP5F1E or ATP5F1D and ATP5F1A and ATP5F1E and ATP5F1B and ATP5F1C or ATP5F1C and ATP5F1D and ATP5F1A and ATP5F1B and ATP5F1E or ATP5F1D and ATP5F1A and ATP5F1C and ATP5F1B and ATP5F1E or ATP5F1A and ATP5F1C and ATP5F1D and ATP5F1E and ATP5F1B or ATP5F1C and ATP5F1D and ATP5F1E and ATP5F1B and ATP5F1A or ATP5F1D and ATP5F1A and ATP5F1E and ATP5F1B and ATP5F1C or ATP5F1A and ATP5F1D and ATP5F1B and ATP5F1C and ATP5F1E or ATP5F1D and ATP5F1A and ATP5F1E and ATP5F1B and ATP5F1C or ATP5F1C and ATP5F1D and ATP5F1A and ATP5F1E and ATP5F1B or ATP5F1D and ATP5F1E and ATP5F1B and ATP5F1A and ATP5F1C or ATP5F1C and ATP5F1D and ATP5F1B and ATP5F1A and ATP5F1E or ATP5F1D and ATP5F1A and ATP5F1C and ATP5F1E and ATP5F1B

3. ubiquinol-6cytochromecreductase,ComplexIII (CYOR_u10m)
   2 Ferricytochrome c [mitochondrion] + 2 H+ [mitochondrion] + Ubiquinol-10 [mitochondrion] → 2 Ferrocytochrome C [mitochondrion] + 4 H+ [cytoplasm] + Ubiquinone-10 [mitochondrion]
   Genes: (UQCRC1) and (UQCRH) and (MT-CYB) and (UQCR10) and (UQCR11) and (UQCRC2) and (UQCRFS1) and (CYC1) and (UQCRQ) and (UQCRB) or (UQCRC1) and (UQCRH) and (MT-CYB) and (UQCR10) and (UQCR11) and (UQCRC2) and (CYC1) and (UQCRFS1) and (UQCRQ) and (UQCRB)

4. cytochromecoxidase,mitochondrialComplexIV (CYOOm3)
   4 Ferrocytochrome C [mitochondrion] + 7.92 H+ [mitochondrion] + O2 [mitochondrion] → 4 Ferricytochrome c [mitochondrion] + 1.96 H2O [mitochondrion] + 4 H+ [cytoplasm] + 0.02 Superoxide anion [mitochondrion]
   Genes: (COX8A) and (COX5B) and (COX7A2) and (COX4I1) and (COX7A2L) and (COX8C) and (MT-CO1) and (COX7C) and (COX7B) and (COX6A2) and (MT-CO2) and (COX5A) and (COX6C) and (COX6B2) and (MT-CO3) and (COX7B2) and (COX7A1) and (COX6B1) and (COX6A1) and (COX4I2)

Genes: NDUFB9, NDUFS2, NDUFS1, NDUFA6, NDUFA12, NDUFB3, NDUFB4, NDUFS6, NDUFC2, NDUFA3, NDUFA1, NDUFS7, NDUFS8, NDUFB6, NDUFC1, NDUFA10, NDUFS5, NDUFB10, MT-ND3, TUSC3, NDUFS3, MT-ND6, MT-ND4L, NDUFB1, NDUFA7, NDUFV1, NDUFA5, MT-ND4, COXFA4, NDUFA13, NDUFB8, NDUFA9, NDUFA11, NDUFB5, NDUFS4, NDUFB7, MT-ND2, NDUFA2, NDUFA8, NDUFB2, NDUFAB1, MT-ND1, NDUFV3, NDUFV2, MT-ND5, UQCRC1, UQCRH, MT-CYB, UQCR10, UQCR11, UQCRC2, UQCRFS1, CYC1, UQCRQ, UQCRB, ATP5F1A, ATP5F1C, ATP5F1D, ATP5F1B, ATP5F1E, COX8A, COX5B, COX7A2, COX4I1, COX7A2L, COX8C, MT-CO1, COX7C, COX7B, COX6A2, MT-CO2, COX5A, COX6C, COX6B2, MT-CO3, COX7B2, COX7A1, COX6B1, COX6A1, COX4I2